Hydrogen Peroxide
Echinometra lucunter, Comparative Toxicogenomics Database, MeSH D006861

Effects on cell and tissue processes:
- Hydrogen Peroxide results in increased positive regulation of reactive oxygen species biosynthetic process, in Embryo, Nonmammalian, Cells (PMID 26616279)
